Vorinostat (part 5 of 10)
Homo sapiens, Comparative Toxicogenomics Database, MeSH D000077337

- [NOG protein co-treated with Vorinostat co-treated with dorsomorphin co-treated with 4-(5-benzo(1,3)dioxol-5-yl-4-pyridin-2-yl-1H-imidazol-2-yl)benzamide] results in decreased expression of GRIK3 mRNA (PMID 27188386)
- [NOG protein co-treated with Vorinostat co-treated with dorsomorphin co-treated with 4-(5-benzo(1,3)dioxol-5-yl-4-pyridin-2-yl-1H-imidazol-2-yl)benzamide] results in decreased expression of GRM3 mRNA (PMID 27188386)
- [NOG protein co-treated with Vorinostat co-treated with dorsomorphin co-treated with 4-(5-benzo(1,3)dioxol-5-yl-4-pyridin-2-yl-1H-imidazol-2-yl)benzamide] results in decreased expression of GSAP mRNA (PMID 27188386)
- [NOG protein co-treated with Vorinostat co-treated with dorsomorphin co-treated with 4-(5-benzo(1,3)dioxol-5-yl-4-pyridin-2-yl-1H-imidazol-2-yl)benzamide] results in increased expression of GUCA1A mRNA (PMID 27188386)
- [NOG protein co-treated with Vorinostat co-treated with dorsomorphin co-treated with 4-(5-benzo(1,3)dioxol-5-yl-4-pyridin-2-yl-1H-imidazol-2-yl)benzamide] results in increased expression of GYPC mRNA (PMID 27188386)
- [Decitabine co-treated with Vorinostat] affects the expression of H1-0 mRNA (PMID 17330099)
- [Decitabine co-treated with Vorinostat] affects the expression of H1-2 mRNA (PMID 17330099)
- Resveratrol promotes the reaction [Vorinostat results in increased expression of H2AX protein] (PMID 22923501)
- [NOG protein co-treated with Vorinostat co-treated with dorsomorphin co-treated with 4-(5-benzo(1,3)dioxol-5-yl-4-pyridin-2-yl-1H-imidazol-2-yl)benzamide] results in increased expression of HACD1 mRNA (PMID 27188386)
- [NOG protein co-treated with Vorinostat co-treated with dorsomorphin co-treated with 4-(5-benzo(1,3)dioxol-5-yl-4-pyridin-2-yl-1H-imidazol-2-yl)benzamide] results in increased expression of HAPLN1 mRNA (PMID 27188386)
- [NOG protein co-treated with Vorinostat co-treated with dorsomorphin co-treated with 4-(5-benzo(1,3)dioxol-5-yl-4-pyridin-2-yl-1H-imidazol-2-yl)benzamide] results in increased expression of HAS2 mRNA (PMID 27188386)
- Vorinostat inhibits the reaction [monomethylarsonous acid results in increased expression of HDAC1 mRNA] (PMID 23891734)
- Vorinostat binds to and results in decreased activity of HDAC2 protein (PMID 19084294)
- [Vorinostat co-treated with monomethylarsonous acid] results in decreased expression of HDAC2 mRNA (PMID 23891734)
- Vorinostat results in decreased activity of [HDAC3 protein binds to NCOR2 protein] (PMID 21548582)
- [Vorinostat co-treated with monomethylarsonous acid] results in decreased expression of HDAC4 mRNA (PMID 23891734)
- [Vorinostat co-treated with monomethylarsonous acid] results in decreased expression of HDAC5 mRNA (PMID 23891734)
- [Vorinostat co-treated with monomethylarsonous acid] results in decreased expression of HDAC6 mRNA (PMID 23891734)
- [Vorinostat co-treated with monomethylarsonous acid] results in decreased expression of HDAC7 mRNA (PMID 23891734)
- [Vorinostat co-treated with monomethylarsonous acid] results in decreased expression of HDAC8 mRNA (PMID 23891734)
- [NOG protein co-treated with Vorinostat co-treated with dorsomorphin co-treated with 4-(5-benzo(1,3)dioxol-5-yl-4-pyridin-2-yl-1H-imidazol-2-yl)benzamide] results in decreased expression of HDAC9 mRNA (PMID 27188386)
- Vorinostat inhibits the reaction [monomethylarsonous acid results in increased expression of HDAC9 mRNA] (PMID 23891734)
- [NOG protein co-treated with Vorinostat co-treated with dorsomorphin co-treated with 4-(5-benzo(1,3)dioxol-5-yl-4-pyridin-2-yl-1H-imidazol-2-yl)benzamide] results in increased expression of HDC mRNA (PMID 27188386)
- [NOG protein co-treated with Vorinostat co-treated with dorsomorphin co-treated with 4-(5-benzo(1,3)dioxol-5-yl-4-pyridin-2-yl-1H-imidazol-2-yl)benzamide] results in decreased expression of HDLBP mRNA (PMID 27188386)
- [NOG protein co-treated with Vorinostat co-treated with dorsomorphin co-treated with 4-(5-benzo(1,3)dioxol-5-yl-4-pyridin-2-yl-1H-imidazol-2-yl)benzamide] results in decreased expression of HES5 mRNA (PMID 27188386)
- [NOG protein co-treated with Vorinostat co-treated with dorsomorphin co-treated with 4-(5-benzo(1,3)dioxol-5-yl-4-pyridin-2-yl-1H-imidazol-2-yl)benzamide] results in increased expression of HGF mRNA (PMID 27188386)
- [Curcumin analog co-treated with Vorinostat] inhibits the reaction [Oxygen deficiency results in increased expression of HIF1A protein] (PMID 20554536)
- TNFSF10 protein promotes the reaction [Vorinostat results in decreased expression of HIF1A protein] (PMID 19509267)
- [NOG protein co-treated with Vorinostat co-treated with dorsomorphin co-treated with 4-(5-benzo(1,3)dioxol-5-yl-4-pyridin-2-yl-1H-imidazol-2-yl)benzamide] results in decreased expression of HIVEP2 mRNA (PMID 27188386)
- [NOG protein co-treated with Vorinostat co-treated with dorsomorphin co-treated with 4-(5-benzo(1,3)dioxol-5-yl-4-pyridin-2-yl-1H-imidazol-2-yl)benzamide] results in increased expression of HK2 mRNA (PMID 27188386)
- [NOG protein co-treated with Vorinostat co-treated with dorsomorphin co-treated with 4-(5-benzo(1,3)dioxol-5-yl-4-pyridin-2-yl-1H-imidazol-2-yl)benzamide] results in increased expression of HLA-DMA mRNA (PMID 27188386)
- [NOG protein co-treated with Vorinostat co-treated with dorsomorphin co-treated with 4-(5-benzo(1,3)dioxol-5-yl-4-pyridin-2-yl-1H-imidazol-2-yl)benzamide] results in increased expression of HLA-DPA1 mRNA (PMID 27188386)
- [NOG protein co-treated with Vorinostat co-treated with dorsomorphin co-treated with 4-(5-benzo(1,3)dioxol-5-yl-4-pyridin-2-yl-1H-imidazol-2-yl)benzamide] results in increased expression of HMX2 mRNA (PMID 27188386)
- [NOG protein co-treated with Vorinostat co-treated with dorsomorphin co-treated with 4-(5-benzo(1,3)dioxol-5-yl-4-pyridin-2-yl-1H-imidazol-2-yl)benzamide] results in increased expression of HNMT mRNA (PMID 27188386)
- [NOG protein co-treated with Vorinostat co-treated with dorsomorphin co-treated with 4-(5-benzo(1,3)dioxol-5-yl-4-pyridin-2-yl-1H-imidazol-2-yl)benzamide] results in decreased expression of HOXB9 mRNA (PMID 27188386)
- [NOG protein co-treated with Vorinostat co-treated with dorsomorphin co-treated with 4-(5-benzo(1,3)dioxol-5-yl-4-pyridin-2-yl-1H-imidazol-2-yl)benzamide] results in increased expression of HPDL mRNA (PMID 27188386)
- [NOG protein co-treated with Vorinostat co-treated with dorsomorphin co-treated with 4-(5-benzo(1,3)dioxol-5-yl-4-pyridin-2-yl-1H-imidazol-2-yl)benzamide] results in increased expression of HRK mRNA (PMID 27188386)
- [NOG protein co-treated with Vorinostat co-treated with dorsomorphin co-treated with 4-(5-benzo(1,3)dioxol-5-yl-4-pyridin-2-yl-1H-imidazol-2-yl)benzamide] results in decreased expression of HS3ST3B1 mRNA (PMID 27188386)
- [NOG protein co-treated with Vorinostat co-treated with dorsomorphin co-treated with 4-(5-benzo(1,3)dioxol-5-yl-4-pyridin-2-yl-1H-imidazol-2-yl)benzamide] results in decreased expression of HS3ST4 mRNA (PMID 27188386)
- [NOG protein co-treated with Vorinostat co-treated with dorsomorphin co-treated with 4-(5-benzo(1,3)dioxol-5-yl-4-pyridin-2-yl-1H-imidazol-2-yl)benzamide] results in decreased expression of HS3ST6 mRNA (PMID 27188386)
- [NOG protein co-treated with Vorinostat co-treated with dorsomorphin co-treated with 4-(5-benzo(1,3)dioxol-5-yl-4-pyridin-2-yl-1H-imidazol-2-yl)benzamide] results in increased expression of HSD17B6 mRNA (PMID 27188386)
- [Decitabine co-treated with Vorinostat] affects the expression of HSPB1 mRNA (PMID 17330099)
- [Vorinostat co-treated with trichostatin A] affects the localization of HTRA2 protein (PMID 16026644)
- Vorinostat inhibits the reaction [TNF protein results in increased expression of ICAM1 protein] (PMID 16377638)
- [NOG protein co-treated with Vorinostat co-treated with dorsomorphin co-treated with 4-(5-benzo(1,3)dioxol-5-yl-4-pyridin-2-yl-1H-imidazol-2-yl)benzamide] results in increased expression of ICAM3 mRNA (PMID 27188386)
- [Decitabine co-treated with Vorinostat] affects the expression of ID2 mRNA (PMID 17330099)
- [NOG protein co-treated with Vorinostat co-treated with dorsomorphin co-treated with 4-(5-benzo(1,3)dioxol-5-yl-4-pyridin-2-yl-1H-imidazol-2-yl)benzamide] results in increased expression of IER3 mRNA (PMID 27188386)
- [NOG protein co-treated with Vorinostat co-treated with dorsomorphin co-treated with 4-(5-benzo(1,3)dioxol-5-yl-4-pyridin-2-yl-1H-imidazol-2-yl)benzamide] results in increased expression of IFI16 mRNA (PMID 27188386)
- [Decitabine co-treated with Vorinostat] affects the expression of IFI30 mRNA (PMID 17330099)
- [NOG protein co-treated with Vorinostat co-treated with dorsomorphin co-treated with 4-(5-benzo(1,3)dioxol-5-yl-4-pyridin-2-yl-1H-imidazol-2-yl)benzamide] results in increased expression of IFI6 mRNA (PMID 27188386)
- Vorinostat inhibits the reaction [IL15 protein results in increased expression of IFNG protein] (PMID 29301935)
- [NOG protein co-treated with Vorinostat co-treated with dorsomorphin co-treated with 4-(5-benzo(1,3)dioxol-5-yl-4-pyridin-2-yl-1H-imidazol-2-yl)benzamide] results in decreased expression of IGF2BP3 mRNA (PMID 27188386)
- [Vorinostat co-treated with TNFSF10 protein] results in decreased expression of IKBKB protein (PMID 16450389)
- TNFSF10 protein promotes the reaction [Vorinostat results in decreased activity of IKBKG protein] (PMID 19509267)
- [Vorinostat co-treated with TNFSF10 protein] results in decreased expression of IKBKG protein (PMID 16450389)
- Vorinostat inhibits the reaction [IL1A protein results in decreased expression of SOX9 mRNA] (PMID 34250664)
- Vorinostat inhibits the reaction [IL1A protein results in decreased expression of SOX9 protein] (PMID 34250664)
- Vorinostat inhibits the reaction [IL1A protein results in increased expression of MMP13 mRNA] (PMID 34250664)
- Vorinostat inhibits the reaction [IL1A protein results in increased expression of MMP13 protein] (PMID 34250664)
- Vorinostat inhibits the reaction [IL1A protein results in increased secretion of IL6 protein] (PMID 34250664)
- Vorinostat inhibits the reaction [IL1A protein results in increased secretion of TNF protein] (PMID 34250664)
- [Vorinostat co-treated with Isotretinoin] results in increased expression of IL1B mRNA (PMID 18769122)
- [NOG protein co-treated with Vorinostat co-treated with dorsomorphin co-treated with 4-(5-benzo(1,3)dioxol-5-yl-4-pyridin-2-yl-1H-imidazol-2-yl)benzamide] results in increased expression of IL20RB mRNA (PMID 27188386)
- TNFSF10 protein promotes the reaction [Vorinostat results in decreased expression of IL6 protein] (PMID 19509267)
- [NOG protein co-treated with Vorinostat co-treated with dorsomorphin co-treated with 4-(5-benzo(1,3)dioxol-5-yl-4-pyridin-2-yl-1H-imidazol-2-yl)benzamide] results in increased expression of INPP4B mRNA (PMID 27188386)
- [NOG protein co-treated with Vorinostat co-treated with dorsomorphin co-treated with 4-(5-benzo(1,3)dioxol-5-yl-4-pyridin-2-yl-1H-imidazol-2-yl)benzamide] results in increased expression of INSC mRNA (PMID 27188386)
- [NOG protein co-treated with Vorinostat co-treated with dorsomorphin co-treated with 4-(5-benzo(1,3)dioxol-5-yl-4-pyridin-2-yl-1H-imidazol-2-yl)benzamide] results in increased expression of ITGA4 mRNA (PMID 27188386)
- [NOG protein co-treated with Vorinostat co-treated with dorsomorphin co-treated with 4-(5-benzo(1,3)dioxol-5-yl-4-pyridin-2-yl-1H-imidazol-2-yl)benzamide] results in decreased expression of ITGA6 mRNA (PMID 27188386)
- [NOG protein co-treated with Vorinostat co-treated with dorsomorphin co-treated with 4-(5-benzo(1,3)dioxol-5-yl-4-pyridin-2-yl-1H-imidazol-2-yl)benzamide] results in increased expression of ITGA8 mRNA (PMID 27188386)
- [NOG protein co-treated with Vorinostat co-treated with dorsomorphin co-treated with 4-(5-benzo(1,3)dioxol-5-yl-4-pyridin-2-yl-1H-imidazol-2-yl)benzamide] results in increased expression of ITGA9 mRNA (PMID 27188386)
- [NOG protein co-treated with Vorinostat co-treated with dorsomorphin co-treated with 4-(5-benzo(1,3)dioxol-5-yl-4-pyridin-2-yl-1H-imidazol-2-yl)benzamide] results in increased expression of ITPR2 mRNA (PMID 27188386)
- [NOG protein co-treated with Vorinostat co-treated with dorsomorphin co-treated with 4-(5-benzo(1,3)dioxol-5-yl-4-pyridin-2-yl-1H-imidazol-2-yl)benzamide] results in increased expression of JAZF1 mRNA (PMID 27188386)
- [NOG protein co-treated with Vorinostat co-treated with dorsomorphin co-treated with 4-(5-benzo(1,3)dioxol-5-yl-4-pyridin-2-yl-1H-imidazol-2-yl)benzamide] results in increased expression of JCAD mRNA (PMID 27188386)
- [NOG protein co-treated with Vorinostat co-treated with dorsomorphin co-treated with 4-(5-benzo(1,3)dioxol-5-yl-4-pyridin-2-yl-1H-imidazol-2-yl)benzamide] results in increased expression of JPH1 mRNA (PMID 27188386)
- [NOG protein co-treated with Vorinostat co-treated with dorsomorphin co-treated with 4-(5-benzo(1,3)dioxol-5-yl-4-pyridin-2-yl-1H-imidazol-2-yl)benzamide] results in increased expression of KANK4 mRNA (PMID 27188386)
- [NOG protein co-treated with Vorinostat co-treated with dorsomorphin co-treated with 4-(5-benzo(1,3)dioxol-5-yl-4-pyridin-2-yl-1H-imidazol-2-yl)benzamide] results in increased expression of KCNK5 mRNA (PMID 27188386)
- [NOG protein co-treated with Vorinostat co-treated with dorsomorphin co-treated with 4-(5-benzo(1,3)dioxol-5-yl-4-pyridin-2-yl-1H-imidazol-2-yl)benzamide] results in increased expression of KCTD12 mRNA (PMID 27188386)
- [NOG protein co-treated with Vorinostat co-treated with dorsomorphin co-treated with 4-(5-benzo(1,3)dioxol-5-yl-4-pyridin-2-yl-1H-imidazol-2-yl)benzamide] results in increased expression of KDR mRNA (PMID 27188386)
- [NOG protein co-treated with Vorinostat co-treated with dorsomorphin co-treated with 4-(5-benzo(1,3)dioxol-5-yl-4-pyridin-2-yl-1H-imidazol-2-yl)benzamide] results in increased expression of KIAA1755 mRNA (PMID 27188386)
- [NOG protein co-treated with Vorinostat co-treated with dorsomorphin co-treated with 4-(5-benzo(1,3)dioxol-5-yl-4-pyridin-2-yl-1H-imidazol-2-yl)benzamide] results in decreased expression of KIF13A mRNA (PMID 27188386)
- [NOG protein co-treated with Vorinostat co-treated with dorsomorphin co-treated with 4-(5-benzo(1,3)dioxol-5-yl-4-pyridin-2-yl-1H-imidazol-2-yl)benzamide] results in decreased expression of KIF26A mRNA (PMID 27188386)
- [NOG protein co-treated with Vorinostat co-treated with dorsomorphin co-treated with 4-(5-benzo(1,3)dioxol-5-yl-4-pyridin-2-yl-1H-imidazol-2-yl)benzamide] results in increased expression of KIF6 mRNA (PMID 27188386)
- [NOG protein co-treated with Vorinostat co-treated with dorsomorphin co-treated with 4-(5-benzo(1,3)dioxol-5-yl-4-pyridin-2-yl-1H-imidazol-2-yl)benzamide] results in increased expression of KIT mRNA (PMID 27188386)
- [NOG protein co-treated with Vorinostat co-treated with dorsomorphin co-treated with 4-(5-benzo(1,3)dioxol-5-yl-4-pyridin-2-yl-1H-imidazol-2-yl)benzamide] results in increased expression of KITLG mRNA (PMID 27188386)
- [NOG protein co-treated with Vorinostat co-treated with dorsomorphin co-treated with 4-(5-benzo(1,3)dioxol-5-yl-4-pyridin-2-yl-1H-imidazol-2-yl)benzamide] results in increased expression of KLHL41 mRNA (PMID 27188386)
- [Fluorouracil co-treated with Irinotecan co-treated with Vorinostat] results in increased cleavage of KRT18 protein (PMID 15754201)
- [NOG protein co-treated with Vorinostat co-treated with dorsomorphin co-treated with 4-(5-benzo(1,3)dioxol-5-yl-4-pyridin-2-yl-1H-imidazol-2-yl)benzamide] results in increased expression of L1TD1 mRNA (PMID 27188386)
- [NOG protein co-treated with Vorinostat co-treated with dorsomorphin co-treated with 4-(5-benzo(1,3)dioxol-5-yl-4-pyridin-2-yl-1H-imidazol-2-yl)benzamide] results in increased expression of LAMA4 mRNA (PMID 27188386)
- [NOG protein co-treated with Vorinostat co-treated with dorsomorphin co-treated with 4-(5-benzo(1,3)dioxol-5-yl-4-pyridin-2-yl-1H-imidazol-2-yl)benzamide] results in increased expression of LDB2 mRNA (PMID 27188386)
- [NOG protein co-treated with Vorinostat co-treated with dorsomorphin co-treated with 4-(5-benzo(1,3)dioxol-5-yl-4-pyridin-2-yl-1H-imidazol-2-yl)benzamide] results in decreased expression of LFNG mRNA (PMID 27188386)
- [NOG protein co-treated with Vorinostat co-treated with dorsomorphin co-treated with 4-(5-benzo(1,3)dioxol-5-yl-4-pyridin-2-yl-1H-imidazol-2-yl)benzamide] results in increased expression of LGALS3 mRNA (PMID 27188386)
- [NOG protein co-treated with Vorinostat co-treated with dorsomorphin co-treated with 4-(5-benzo(1,3)dioxol-5-yl-4-pyridin-2-yl-1H-imidazol-2-yl)benzamide] results in decreased expression of LHX2 mRNA (PMID 27188386)
- [NOG protein co-treated with Vorinostat co-treated with dorsomorphin co-treated with 4-(5-benzo(1,3)dioxol-5-yl-4-pyridin-2-yl-1H-imidazol-2-yl)benzamide] results in decreased expression of LIM2 mRNA (PMID 27188386)
- [NOG protein co-treated with Vorinostat co-treated with dorsomorphin co-treated with 4-(5-benzo(1,3)dioxol-5-yl-4-pyridin-2-yl-1H-imidazol-2-yl)benzamide] results in increased expression of LINC00491 mRNA (PMID 27188386)
- [NOG protein co-treated with Vorinostat co-treated with dorsomorphin co-treated with 4-(5-benzo(1,3)dioxol-5-yl-4-pyridin-2-yl-1H-imidazol-2-yl)benzamide] results in increased expression of LINC00648 mRNA (PMID 27188386)
- [NOG protein co-treated with Vorinostat co-treated with dorsomorphin co-treated with 4-(5-benzo(1,3)dioxol-5-yl-4-pyridin-2-yl-1H-imidazol-2-yl)benzamide] results in increased expression of LINC01128 mRNA (PMID 27188386)
- [NOG protein co-treated with Vorinostat co-treated with dorsomorphin co-treated with 4-(5-benzo(1,3)dioxol-5-yl-4-pyridin-2-yl-1H-imidazol-2-yl)benzamide] results in increased expression of LINC01139 mRNA (PMID 27188386)
- [NOG protein co-treated with Vorinostat co-treated with dorsomorphin co-treated with 4-(5-benzo(1,3)dioxol-5-yl-4-pyridin-2-yl-1H-imidazol-2-yl)benzamide] results in increased expression of LINGO2 mRNA (PMID 27188386)
- [NOG protein co-treated with Vorinostat co-treated with dorsomorphin co-treated with 4-(5-benzo(1,3)dioxol-5-yl-4-pyridin-2-yl-1H-imidazol-2-yl)benzamide] results in decreased expression of LLGL2 mRNA (PMID 27188386)
- [NOG protein co-treated with Vorinostat co-treated with dorsomorphin co-treated with 4-(5-benzo(1,3)dioxol-5-yl-4-pyridin-2-yl-1H-imidazol-2-yl)benzamide] results in increased expression of LMF1 mRNA (PMID 27188386)
- [NOG protein co-treated with Vorinostat co-treated with dorsomorphin co-treated with 4-(5-benzo(1,3)dioxol-5-yl-4-pyridin-2-yl-1H-imidazol-2-yl)benzamide] results in increased expression of LMX1A mRNA (PMID 27188386)
- [Decitabine co-treated with Vorinostat] affects the expression of LPAR1 mRNA (PMID 17330099)
- [NOG protein co-treated with Vorinostat co-treated with dorsomorphin co-treated with 4-(5-benzo(1,3)dioxol-5-yl-4-pyridin-2-yl-1H-imidazol-2-yl)benzamide] results in increased expression of LPAR6 mRNA (PMID 27188386)
- [NOG protein co-treated with Vorinostat co-treated with dorsomorphin co-treated with 4-(5-benzo(1,3)dioxol-5-yl-4-pyridin-2-yl-1H-imidazol-2-yl)benzamide] results in increased expression of LPGAT1 mRNA (PMID 27188386)
- [NOG protein co-treated with Vorinostat co-treated with dorsomorphin co-treated with 4-(5-benzo(1,3)dioxol-5-yl-4-pyridin-2-yl-1H-imidazol-2-yl)benzamide] results in increased expression of LRFN5 mRNA (PMID 27188386)
- [NOG protein co-treated with Vorinostat co-treated with dorsomorphin co-treated with 4-(5-benzo(1,3)dioxol-5-yl-4-pyridin-2-yl-1H-imidazol-2-yl)benzamide] results in decreased expression of LRIG1 mRNA (PMID 27188386)
- [NOG protein co-treated with Vorinostat co-treated with dorsomorphin co-treated with 4-(5-benzo(1,3)dioxol-5-yl-4-pyridin-2-yl-1H-imidazol-2-yl)benzamide] results in decreased expression of LRP2 mRNA (PMID 27188386)
- [NOG protein co-treated with Vorinostat co-treated with dorsomorphin co-treated with 4-(5-benzo(1,3)dioxol-5-yl-4-pyridin-2-yl-1H-imidazol-2-yl)benzamide] results in increased expression of LRP4 mRNA (PMID 27188386)
- [NOG protein co-treated with Vorinostat co-treated with dorsomorphin co-treated with 4-(5-benzo(1,3)dioxol-5-yl-4-pyridin-2-yl-1H-imidazol-2-yl)benzamide] results in decreased expression of LRRC3B mRNA (PMID 27188386)
- [NOG protein co-treated with Vorinostat co-treated with dorsomorphin co-treated with 4-(5-benzo(1,3)dioxol-5-yl-4-pyridin-2-yl-1H-imidazol-2-yl)benzamide] results in increased expression of LRRC4C mRNA (PMID 27188386)
- [NOG protein co-treated with Vorinostat co-treated with dorsomorphin co-treated with 4-(5-benzo(1,3)dioxol-5-yl-4-pyridin-2-yl-1H-imidazol-2-yl)benzamide] results in decreased expression of LRRC55 mRNA (PMID 27188386)
- [NOG protein co-treated with Vorinostat co-treated with dorsomorphin co-treated with 4-(5-benzo(1,3)dioxol-5-yl-4-pyridin-2-yl-1H-imidazol-2-yl)benzamide] results in increased expression of LRRN3 mRNA (PMID 27188386)
- [NOG protein co-treated with Vorinostat co-treated with dorsomorphin co-treated with 4-(5-benzo(1,3)dioxol-5-yl-4-pyridin-2-yl-1H-imidazol-2-yl)benzamide] results in increased expression of LRRTM1 mRNA (PMID 27188386)
- [NOG protein co-treated with Vorinostat co-treated with dorsomorphin co-treated with 4-(5-benzo(1,3)dioxol-5-yl-4-pyridin-2-yl-1H-imidazol-2-yl)benzamide] results in decreased expression of LTBP3 mRNA (PMID 27188386)
- [NOG protein co-treated with Vorinostat co-treated with dorsomorphin co-treated with 4-(5-benzo(1,3)dioxol-5-yl-4-pyridin-2-yl-1H-imidazol-2-yl)benzamide] results in increased expression of LYN mRNA (PMID 27188386)
- [NOG protein co-treated with Vorinostat co-treated with dorsomorphin co-treated with 4-(5-benzo(1,3)dioxol-5-yl-4-pyridin-2-yl-1H-imidazol-2-yl)benzamide] results in increased expression of LYPD1 mRNA (PMID 27188386)
- [NOG protein co-treated with Vorinostat co-treated with dorsomorphin co-treated with 4-(5-benzo(1,3)dioxol-5-yl-4-pyridin-2-yl-1H-imidazol-2-yl)benzamide] results in increased expression of LYSMD2 mRNA (PMID 27188386)
- [NOG protein co-treated with Vorinostat co-treated with dorsomorphin co-treated with 4-(5-benzo(1,3)dioxol-5-yl-4-pyridin-2-yl-1H-imidazol-2-yl)benzamide] results in increased expression of LZTS1 mRNA (PMID 27188386)
- [NOG protein co-treated with Vorinostat co-treated with dorsomorphin co-treated with 4-(5-benzo(1,3)dioxol-5-yl-4-pyridin-2-yl-1H-imidazol-2-yl)benzamide] results in increased expression of MAB21L1 mRNA (PMID 27188386)
- [NOG protein co-treated with Vorinostat co-treated with dorsomorphin co-treated with 4-(5-benzo(1,3)dioxol-5-yl-4-pyridin-2-yl-1H-imidazol-2-yl)benzamide] results in increased expression of MAML2 mRNA (PMID 27188386)
- [NOG protein co-treated with Vorinostat co-treated with dorsomorphin co-treated with 4-(5-benzo(1,3)dioxol-5-yl-4-pyridin-2-yl-1H-imidazol-2-yl)benzamide] results in increased expression of MAN1A1 mRNA (PMID 27188386)
- [NOG protein co-treated with Vorinostat co-treated with dorsomorphin co-treated with 4-(5-benzo(1,3)dioxol-5-yl-4-pyridin-2-yl-1H-imidazol-2-yl)benzamide] results in decreased expression of MAOB mRNA (PMID 27188386)
- 3-methyladenine inhibits the reaction [Vorinostat results in increased expression of MAP1LC3B protein modified form] (PMID 20962572)
- Acetylcysteine inhibits the reaction [Vorinostat results in increased cleavage of MAP1LC3B protein] (PMID 20543569)
- TSC2 protein promotes the reaction [Vorinostat results in increased cleavage of MAP1LC3B protein] (PMID 17881280)
- [NOG protein co-treated with Vorinostat co-treated with dorsomorphin co-treated with 4-(5-benzo(1,3)dioxol-5-yl-4-pyridin-2-yl-1H-imidazol-2-yl)benzamide] results in increased expression of MAP1LC3C mRNA (PMID 27188386)
- [Bortezomib co-treated with Vorinostat] results in decreased expression of MAP2K1 protein (PMID 12893773)
- MAP2K1 protein mutant form results in decreased activity of [perifosine co-treated with Vorinostat] (PMID 15781658)
- [Bortezomib co-treated with Vorinostat] results in decreased expression of MAPK1 protein (PMID 12893773)
- [perifosine co-treated with Vorinostat] results in decreased activity of MAPK1 protein (PMID 15781658)
- Acetylcysteine inhibits the reaction [[Bortezomib co-treated with Vorinostat] results in increased phosphorylation of and results in increased activity of MAPK10 protein] (PMID 15173093)
- [[Bortezomib co-treated with Vorinostat] results in increased abundance of Reactive Oxygen Species] which results in increased phosphorylation of and results in increased activity of MAPK10 protein (PMID 15173093)
- [Bortezomib co-treated with Vorinostat] results in increased phosphorylation of and results in increased activity of MAPK10 protein (PMID 15173093)
- [NOG protein co-treated with Vorinostat co-treated with dorsomorphin co-treated with 4-(5-benzo(1,3)dioxol-5-yl-4-pyridin-2-yl-1H-imidazol-2-yl)benzamide] results in decreased expression of MAPK12 mRNA (PMID 27188386)
- [Bortezomib co-treated with Vorinostat] results in increased phosphorylation of MAPK14 protein (PMID 12893773)
- [Bortezomib co-treated with Vorinostat] results in decreased expression of MAPK3 protein (PMID 12893773)
- [perifosine co-treated with Vorinostat] results in decreased activity of MAPK3 protein (PMID 15781658)
- [3-(4-methylphenylsulfonyl)-2-propenenitrile co-treated with Vorinostat] results in increased phosphorylation of and results in increased activity of MAPK8 protein (PMID 15964800)
- Acetylcysteine inhibits the reaction [[Bortezomib co-treated with Vorinostat] results in increased phosphorylation of and results in increased activity of MAPK8 protein] (PMID 15173093)
- [[Bortezomib co-treated with Vorinostat] results in increased abundance of Reactive Oxygen Species] which results in increased phosphorylation of and results in increased activity of MAPK8 protein (PMID 15173093)
- [Bortezomib co-treated with Vorinostat] results in increased phosphorylation of and results in increased activity of MAPK8 protein (PMID 12893773, 15173093)
- [perifosine co-treated with Vorinostat] results in increased activity of MAPK8 protein (PMID 15781658)
- [NOG protein co-treated with Vorinostat co-treated with dorsomorphin co-treated with 4-(5-benzo(1,3)dioxol-5-yl-4-pyridin-2-yl-1H-imidazol-2-yl)benzamide] results in increased expression of MBNL3 mRNA (PMID 27188386)
- [NOG protein co-treated with Vorinostat co-treated with dorsomorphin co-treated with 4-(5-benzo(1,3)dioxol-5-yl-4-pyridin-2-yl-1H-imidazol-2-yl)benzamide] results in increased expression of MCC mRNA (PMID 27188386)
- Acetylcysteine inhibits the reaction [[Bortezomib co-treated with Vorinostat] results in decreased expression of MCL1 protein] (PMID 15173093)
- Boc-D-FMK inhibits the reaction [[Bortezomib co-treated with Vorinostat] results in decreased expression of MCL1 protein] (PMID 15173093)
- [Bortezomib co-treated with Vorinostat] results in decreased expression of MCL1 protein (PMID 15173093)
- [[Bortezomib co-treated with Vorinostat] results in increased abundance of Reactive Oxygen Species] which results in decreased expression of MCL1 protein (PMID 15173093)
- [(+)-JQ1 compound co-treated with Vorinostat] results in decreased expression of MCL1 protein (PMID 26390243)
- [NOG protein co-treated with Vorinostat co-treated with dorsomorphin co-treated with 4-(5-benzo(1,3)dioxol-5-yl-4-pyridin-2-yl-1H-imidazol-2-yl)benzamide] results in increased expression of MDFIC mRNA (PMID 27188386)
- [NOG protein co-treated with Vorinostat co-treated with dorsomorphin co-treated with 4-(5-benzo(1,3)dioxol-5-yl-4-pyridin-2-yl-1H-imidazol-2-yl)benzamide] results in decreased expression of ME3 mRNA (PMID 27188386)
- [NOG protein co-treated with Vorinostat co-treated with dorsomorphin co-treated with 4-(5-benzo(1,3)dioxol-5-yl-4-pyridin-2-yl-1H-imidazol-2-yl)benzamide] results in increased expression of MEF2C mRNA (PMID 27188386)
- [NOG protein co-treated with Vorinostat co-treated with dorsomorphin co-treated with 4-(5-benzo(1,3)dioxol-5-yl-4-pyridin-2-yl-1H-imidazol-2-yl)benzamide] results in increased expression of MEOX1 mRNA (PMID 27188386)
